MNXR108365: 11beta,21-dihydroxy-3,20-oxo-5beta-pregnan-18-al:NADP+ delta4-oxidoreductase

Reaction: 5beta-dihydroaldosterone (MNXM1108061) + NADP(+) (MNXM5) = H(+) (MNXM1) + aldosterone (MNXM728835) + NADPH (MNXM738702)
Mass and charge balanced.
Compounds:
- 5beta-dihydroaldosterone (MNXM1108061; chebi:86389), C21H30O5, charge 0, SMILES C[C@]12CCC(=O)C[C@H]1CC[C@@H]1[C@@H]2[C@@H](O)C[C@]2(C=O)[C@@H](C(=O)CO)CC[C@@H]12
- NADP(+) (MNXM5; chebi:58349), C21H25N7O17P3, charge -3, SMILES NC(=O)C1=CC=C[N+]([C@@H]2O[C@H](COP(=O)([O-])OP(=O)([O-])OC[C@H]3O[C@@H](N4C=NC5=C4N=CN=C5N)[C@H](OP(=O)([O-])[O-])[C@@H]3O)[C@@H](O)[C@H]2O)=C1
- H(+) (MNXM1; mnx:PROTON), H, charge 1, SMILES [H+]
- aldosterone (MNXM728835; chebi:27584), C21H28O5, charge 0, SMILES C[C@]12CCC(=O)C=C1CC[C@@H]1[C@@H]2[C@@H](O)C[C@]2(C=O)[C@@H](C(=O)CO)CC[C@@H]12
- NADPH (MNXM738702; chebi:57783), C21H26N7O17P3, charge -4, SMILES NC(=O)C1=CN([C@@H]2O[C@H](COP(=O)([O-])OP(=O)([O-])OC[C@H]3O[C@@H](N4C=NC5=C4N=CN=C5N)[C@H](OP(=O)([O-])[O-])[C@@H]3O)[C@@H](O)[C@H]2O)C=CC1
EC numbers: 1.3.1.3 (Delta(4)-3-oxosteroid 5beta-reductase)

The same reaction in each source database:
- KEGG R03713 (11beta,21-dihydroxy-3,20-oxo-5beta-pregnan-18-al:NADP+ delta4-oxidoreductase): 11beta,21-Dihydroxy-3,20-oxo-5beta-pregnan-18-al + NADP+ <=> Aldosterone + NADPH + H+
- MetaCyc RXN-23677: 5beta-dihydroaldosterone + NADP+ <= aldosterone + H+ + NADPH
- Rhea 46672: aldosterone + NADPH + H(+) = 5beta-dihydroaldosterone + NADP(+)
- ModelSEED rxn02636 (11beta,21-Dihydroxy-3,20-oxo-5beta-pregnan-18-al:NADP+ delta4-oxidoreductase; 11beta,21-Dihydroxy-3,20-oxo-5beta-pregnan-18-al:NADP+; R03713): NADPH + H+ + Aldosterone = NADP + 11beta,21-Dihydroxy-3,20-oxo-5beta-pregnan-18-al
